Ortholog: fibrous sheath-interacting protein 2
KEGG ortholog K26675
Symbol: FSIP2

[Diseases]
* Spermatogenic failure (H01282)

[Functional classification]
* KEGG Orthology (KO) > Brite Hierarchies > Protein families: signaling and cellular processes > Cilium and associated proteins
* Cilium and associated proteins > Motile cilia and associated proteins > Sperm associated proteins

[Genes in model organisms]
* Homo sapiens (human): FSIP2
* Mus musculus (house mouse): Fsip2l, Fsip2
* Drosophila melanogaster (fruit fly): CG3345
* Rattus norvegicus (rat): Fsip2l1, Fsip2

[References]
* Brown PR et al. A-kinase anchoring protein 4 binding proteins in the fibrous sheath of the sperm flagellum. Biol Reprod 68:2241-8 (2003) PMID:12606363
